Targets and treatments affect oxidative stress in gliomas: An overview of molecular mechanisms
Potential targets and treatments affect oxidative stress in gliomas: An overview of molecular mechanisms. Shiyu Liu, et al. Front Pharmacol. 2022;13:921070. PMC9355528, F4

The effect and pathway of available therapeutic agents in glioma pertinent to ROS. Chidamide increases ROS production through the Hh signaling pathway. Melation promotes apoptosis by suppressing ROS production, leading to the reduction of its downstream factor NF-κB. Chaetocin promotes ROS production and can promote apoptosis through the p53 pathway or the ATM/YAP1 pathway. Celastrol and polyphyllin VI promote ROS generation to induce apoptosis via JNK pathway. Osthole and shikonin increase ROS by promoting RIP1/3 expression. Increased ROS expression by selenocysteine inhibited Akt pathway on one hand and activated p53 pathway on the other hand to promote cell apoptosis. Increased ROS expression by polyphyllin VI and cannabidiol activates p38 pathway to induce apoptosis. Deoxypodophyllotoxin increases the expression of ROS and thus PARP1 expression, causing parthanatos. Silibinin and dicholoroacetate can have inhibition of glycolysis and increase ROS expression. ROS, reactive oxygen species; NF-κB, nuclear factor kappa enhancer binding protein; JNK, c-Jun N-terminal kinase; RIP1/3, receptor interacting protein kinase 1/3; ATM, ataxia telangiectasia mutated; YAP1, Yes-associated protein 1; PARP-1, poly ADP-ribose polymerase-1.

Possible Homo sapiens genes, matched automatically to the figure's text: MTOR, SHH, IHH, ATM
